Glycine biosynthesis in Rhodopseudomonas palustris (strain HaA2)

Class: Amino-acid biosynthesis

Sub-pathway: glycine from L-serine
Step 1 of 1: Serine hydroxymethyltransferase, gene glyA (RPB_2634), UniProt Q2IWS4, EC 2.1.2.1
  (6R)-5,10-methylene-5,6,7,8-tetrahydrofolate + glycine + H2O = (6S)-5,6,7,8-tetrahydrofolate + L-serine [RHEA:15481]
  Cofactors: pyridoxal 5'-phosphate
  Location: Cytoplasm
  Function: Catalyzes the reversible interconversion of serine and glycine with tetrahydrofolate (THF) serving as the one-carbon carrier. This reaction serves as the major source of one-carbon groups required for the biosynthesis of purines, thymidylate, methionine, and other important biomolecules. Also exhibits THF-independent aldolase activity toward beta-hydroxyamino acids, producing glycine and aldehydes, via a retro-aldol mechanism.
  Evidence for the pathway: by sequence model
